Organism: Homo sapiens
Source: CollecTRI2 (part 2 of 2)
Regulator class: DNA-binding transcription factor
Content: signed links from curated resources and from text mining of abstracts (ExTRI2); counts in brackets are statements of an increase or a decrease

Repressed targets, continued:
- COL2A1 (collagen type II alpha 1 chain): ExTRI2, GEREDB (0 up, 2 down); PMID 14969394, 23331625
- COX8A (cytochrome c oxidase subunit 8A): ExTRI2; PMID 20728594
- CRTAC1 (cartilage acidic protein 1): ExTRI2; PMID 36410635
- CRX (cone-rod homeobox): TRRUST, TFactS, GOA, DoRothEA_A; PMID 12408971
- CTNNB1 (catenin beta 1): ExTRI2, NTNU Curated (2 up, 3 down); PMID 22511755, 33000225, 36789977, 26780928, 22753217
- CXCR2 (C-X-C motif chemokine receptor 2): ExTRI2; PMID 19602204
- DDR1 (discoidin domain receptor tyrosine kinase 1): ExTRI2 (1 up, 1 down); PMID 37528369
- DMD (dystrophin): ExTRI2 (1 up, 2 down); PMID 19943855
- EPB42 (erythrocyte membrane protein band 4.2): ExTRI2 (0 up, 2 down); PMID 19089912
- ESR2 (estrogen receptor 2): ExTRI2, GEREDB; PMID 17525739
- F2R (coagulation factor II thrombin receptor): ExTRI2, HTRI, TRRUST, NTNU Curated, DoRothEA_A (3 up, 7 down); PMID 12975361, 20805990, 11310795, 12789289, 21147226, 30400241, 16946713, 12741683 and 5 more
- FGFR1 (fibroblast growth factor receptor 1): ExTRI2, NTNU Curated (0 up, 4 down); PMID 19699737
- FLI1 (Fli-1 proto-oncogene, ETS transcription factor): ExTRI2; PMID 37047006
- FZD1 (frizzled class receptor 1): ExTRI2 (0 up, 3 down); PMID 25369469
- GALC (galactosylceramidase): ExTRI2; PMID 15657896
- GNRH1 (gonadotropin releasing hormone 1): ExTRI2, GEREDB (1 up, 2 down); PMID 10842061, 10803593
- HES1 (hes family bHLH transcription factor 1): ExTRI2; PMID 28439677
- HGF (hepatocyte growth factor): ExTRI2, TRRUST, DoRothEA_A (0 up, 5 down); PMID 10860846
- HIF1A (hypoxia inducible factor 1 subunit alpha): ExTRI2, NTNU Curated (2 up, 1 down); PMID 24450937, 30926672
- HOXA4 (homeobox A4): ExTRI2, TRRUST, DoRothEA_A (2 up, 2 down); PMID 8759021
- HSD17B1 (hydroxysteroid 17-beta dehydrogenase 1): ExTRI2, TRRUST, TFactS, DoRothEA_A (0 up, 3 down); PMID 9231796, 10419022
- IFNGR1 (interferon gamma receptor 1): ExTRI2, NTNU Curated (0 up, 2 down); PMID 22182699
- ILK (integrin linked kinase): ExTRI2, NTNU Curated (1 up, 5 down); PMID 19147542, 24361375
- IRS1 (insulin receptor substrate 1): ExTRI2; PMID 20097161
- KCTD13 (potassium channel tetramerization domain containing 13): ExTRI2; PMID 15757666
- KDR (kinase insert domain receptor): ExTRI2; PMID 31492751, 12067897
- KISS1 (KiSS-1 metastasis suppressor): ExTRI2, TRRUST, NTNU Curated (3 up, 1 down); PMID 16260418
- KLF12 (KLF transcription factor 12): ExTRI2, TRRUST (0 up, 2 down); PMID 10704285
- KLF15 (KLF transcription factor 15): ExTRI2; PMID 32363192
- KLF4 (KLF transcription factor 4): ExTRI2 (0 up, 2 down); PMID 12845703, 34750102
- KRT10 (keratin 10): ExTRI2, GEREDB (2 up, 3 down); PMID 20500798, 10588870
- LIPE (lipase E, hormone sensitive type): ExTRI2; PMID 16751623
- MCAM (melanoma cell adhesion molecule): ExTRI2, TRRUST, TFactS, NTNU Curated (0 up, 13 down); PMID 20805990, 10938273, 21147226, 15671555, 9632718, 9810513, 12789289, 10721491 and 4 more
- MGMT (O-6-methylguanine-DNA methyltransferase): ExTRI2; PMID 31534499
- MIA (MIA SH3 domain containing): ExTRI2 (1 up, 2 down); PMID 9478951, 12133909
- MIDN (midnolin): ExTRI2 (0 up, 2 down); PMID 35241633
- MIR200B (microRNA 200b): ExTRI2; PMID 29084594
- MIR638 (microRNA 638): ExTRI2; PMID 25650662
- MMP9 (matrix metallopeptidase 9): ExTRI2, TRRUST, TFactS (2 up, 8 down); PMID 17224907, 14673159, 23660954, 34145699, 9748266, 33038379, 10026175
- MPO (myeloperoxidase): ExTRI2; PMID 29540402
- MTTP (microsomal triglyceride transfer protein): ExTRI2 (1 up, 3 down); PMID 26752997, 28793320
- MUC4 (mucin 4, cell surface associated): ExTRI2, TRRUST (0 up, 5 down); PMID 17621592, 11418607
- MXI1 (MAX interactor 1, dimerization protein): ExTRI2, NTNU Curated (0 up, 2 down); PMID 10497252
- MYC (MYC proto-oncogene, bHLH transcription factor): ExTRI2, TFactS, GOA, DoRothEA_A (1 up, 3 down); PMID 36707053, 20066163, 2822255, 30277598
- NANOG (Nanog homeobox): ExTRI2 (0 up, 3 down); PMID 31534499
- NOTCH1 (notch receptor 1): ExTRI2; PMID 28439677
- NPM1 (nucleophosmin 1): ExTRI2, NTNU Curated; PMID 20145123, 17318229
- NR4A1 (nuclear receptor subfamily 4 group A member 1): ExTRI2, GOA (1 up, 2 down); PMID 31146003
- NRBP1 (nuclear receptor binding protein 1): ExTRI2 (0 up, 2 down); PMID 28932319
- PDHA1 (pyruvate dehydrogenase E1 subunit alpha 1): ExTRI2, TFactS (0 up, 3 down); PMID 37055163
- PECAM1 (platelet and endothelial cell adhesion molecule 1): ExTRI2, TFactS, NTNU Curated (0 up, 2 down); PMID 8955189, 25335460
- PGP (phosphoglycolate phosphatase): ExTRI2; PMID 28439677
- PIGR (polymeric immunoglobulin receptor): ExTRI2, NTNU Curated (2 up, 1 down); PMID 15864740
- POLG (DNA polymerase gamma, catalytic subunit): ExTRI2; PMID 33006594
- POU5F1 (POU class 5 homeobox 1): ExTRI2; PMID 30277598, 23741512
- PPARD (peroxisome proliferator activated receptor delta): ExTRI2, NTNU Curated (0 up, 6 down); PMID 19654299
- PROM1 (prominin 1): ExTRI2; PMID 31534499, 26780928
- PRPH (peripherin): ExTRI2, TFactS, GEREDB (0 up, 2 down); PMID 10842061
- PRRT2 (proline rich transmembrane protein 2): ExTRI2; PMID 19363595
- PTGS1 (prostaglandin-endoperoxide synthase 1): ExTRI2 (1 up, 1 down); PMID 20728594, 15705965
- RAD51 (RAD51 recombinase): ExTRI2; PMID 17513613
- RBPJ (recombination signal binding protein for immunoglobulin kappa J region): ExTRI2; PMID 22275127
- S100A9 (S100 calcium binding protein A9): ExTRI2; PMID 24948111
- SAA1 (serum amyloid A1): ExTRI2, NTNU Curated (2 up, 11 down); PMID 11278660, 10601277, 32921632
- SCNN1A (sodium channel epithelial 1 subunit alpha): ExTRI2; PMID 33577799
- SERINC5 (serine incorporator 5): ExTRI2; PMID 32873704
- SERPINA5 (serpin family A member 5): ExTRI2 (1 up, 1 down); PMID 9601089, 10805286
- SERPINE1 (serpin family E member 1): ExTRI2, HTRI, DoRothEA_A; PMID 8342330, 1634545, 20813180
- SHH (sonic hedgehog signaling molecule): ExTRI2; PMID 22753217
- SLC13A2 (solute carrier family 13 member 2): NTNU Curated; PMID 17621592
- SLC2A4 (solute carrier family 2 member 4): ExTRI2 (1 up, 1 down); PMID 14985357, 19558319
- SLC9A3 (solute carrier family 9 member A3): ExTRI2 (1 up, 1 down); PMID 11841999, 21600882, 17307723
- SMAD3 (SMAD family member 3): ExTRI2 (1 up, 1 down); PMID 33038379
- SOCS3 (suppressor of cytokine signaling 3): ExTRI2; PMID 37055163
- SOD2 (superoxide dismutase 2): ExTRI2, TRRUST, GOA, NTNU Curated (5 up, 14 down); PMID 23500038, 11278550, 11491651, 11853549, 9199894, 19074833, 18779124, 15598343 and 5 more
- SOX2 (SRY-box transcription factor 2): ExTRI2, NTNU Curated (2 up, 2 down); PMID 16118513, 31534499, 30277598
- SOX6 (SRY-box transcription factor 6): ExTRI2, GEREDB, NTNU Curated (0 up, 3 down); PMID 14969394
- STAT3 (signal transducer and activator of transcription 3): ExTRI2; PMID 18096662
- TAC1 (tachykinin precursor 1): ExTRI2, TFactS, NTNU Curated; PMID 7632730, 10716725
- TALDO1 (transaldolase 1): ExTRI2, TFactS (0 up, 2 down); PMID 14702349
- TAPBP (TAP binding protein): ExTRI2; PMID 35858344
- TBX20 (T-box transcription factor 20): ExTRI2; PMID 18275040
- TF (transferrin): ExTRI2; PMID 3848096
- TGFB1 (transforming growth factor beta 1): ExTRI2 (2 up, 2 down); PMID 33038379, 20813180, 29084594, 32415222
- TGM2 (transglutaminase 2): ExTRI2 (1 up, 1 down); PMID 33753551
- TP53 (tumor protein p53): ExTRI2 (1 up, 2 down); PMID 36707053, 12226108, 16288208, 26780928, 38086550
- TSLP (thymic stromal lymphopoietin): ExTRI2; PMID 32467991
- ULBP1 (UL16 binding protein 1): ExTRI2, GEREDB, NTNU Curated (0 up, 4 down); PMID 16901903, 21951556, 21499124
- USP22 (ubiquitin specific peptidase 22): ExTRI2 (3 up, 1 down); PMID 36123698
- VIM (vimentin): ExTRI2; PMID 31701656
- VIPR1 (vasoactive intestinal peptide receptor 1): ExTRI2 (1 up, 3 down); PMID 35869757, 7708752
- WNT10B (Wnt family member 10B): ExTRI2; PMID 22753217
- ZEB2 (zinc finger E-box binding homeobox 2): ExTRI2 (0 up, 2 down); PMID 28412966, 30590588

Targets with no sign in the literature, given a positive sign by the database's default rules (263):
- ABCA4: ExTRI2; PMID 36843855
- ABCG2: ExTRI2; PMID 23262099
- ADH5: ExTRI2; PMID 1446828
- ADRA1A: ExTRI2, TRRUST, TFactS, DoRothEA_A; PMID 10520459, 35964682
- ADRA2B: TRRUST, DoRothEA_A; PMID 15037199
- ADRB2: ExTRI2; PMID 11777907, 12163475
- AGTR1: ExTRI2; PMID 17719203
- ALPG: TFactS
- ANXA5 (annexin A5): ExTRI2; PMID 9854034
- AP2A2: ExTRI2; PMID 31533003
- APC: ExTRI2; PMID 11241666
- AQP1 (aquaporin 1 (Colton blood group)): ExTRI2; PMID 9480747
- AQP2 (aquaporin 2): ExTRI2; PMID 19190182
- ARHGAP29: ExTRI2; PMID 36843855
- ASS1: ExTRI2; PMID 32637322
- ATF2: TFactS
- ATP2A2: TFactS
- ATP6V1B2 (ATPase H+ transporting V1 subunit B2): TFactS
- ATP7A: ExTRI2; PMID 23596324
- AURKA: ExTRI2; PMID 35117502
- B4GALT1: TFactS
- B4GALT5: TFactS
- BCL6: ExTRI2; PMID 30446717
- BHLHE23: NTNU Curated; PMID 21858141
- BIN1: ExTRI2; PMID 35741807
- BIRC5: ExTRI2; PMID 10978521
- BST1: ExTRI2; PMID 9030974
- BTG2: ExTRI2; PMID 1713584
- CA9: ExTRI2, TFactS; PMID 8661007
- CALCA: ExTRI2; PMID 21195698
- CASP9: ExTRI2; PMID 17695722
- CCDC88A: ExTRI2; PMID 25977476
- CCL13 (C-C motif chemokine ligand 13): ExTRI2; PMID 10049733
- CCN2: ExTRI2; PMID 20459791
- CCNB1: TRRUST, TFactS, DoRothEA_A; PMID 7739559
- CCND1: ExTRI2; PMID 36123698
- CD24: ExTRI2; PMID 8226859
- CD79A (CD79a molecule): ExTRI2; PMID 7916003
- CD8A: ExTRI2; PMID 16190982
- CDC6: ExTRI2; PMID 35117502
- CDH11: ExTRI2; PMID 7499240
- CDH16: TFactS
- CDH17: TFactS
- CDH2: ExTRI2; PMID 28224728
- CDH3: ExTRI2; PMID 9328434, 8515462
- CDK5R1: ExTRI2; PMID 8661152
- CHRM3: ExTRI2; PMID 11867338
- CLCP1: ExTRI2; PMID 20525283
- COL12A1: ExTRI2; PMID 17695722
- COL1A1: TRRUST, TFactS; PMID 10775443
- COL7A1: ExTRI2; PMID 9092567
- CPD (carboxypeptidase D): ExTRI2; PMID 16190982
- CRH: ExTRI2; PMID 12062896
- CS: ExTRI2; PMID 14673137
- CSF1: TFactS
- CSRP2 (cysteine and glycine rich protein 2): TFactS
- CSTA: ExTRI2, TFactS; PMID 11095974
- CTDSP1: ExTRI2; PMID 10967134
- CTSD: ExTRI2; PMID 8011168
- CX3CL1 (C-X3-C motif chemokine ligand 1): ExTRI2; PMID 19723636
- CXCL1: NTNU Curated; PMID 21134476
- CXCL3: ExTRI2; PMID 18443366
- CYP3A4 (cytochrome P450 family 3 subfamily A member 4): TFactS
- DDX5 (DEAD-box helicase 5): ExTRI2; PMID 10648785
- DEFB4A: ExTRI2; PMID 10837369
- DNAJC6: ExTRI2; PMID 12732633
- DNM1L: ExTRI2; PMID 14741701
- DUT: ExTRI2; PMID 10794525
- EFEMP1 (EGF-like fibulin extracellular matrix protein 1): ExTRI2; PMID 12915309
- EGR1: ExTRI2; PMID 12903198
- ELAVL2: ExTRI2; PMID 35118903
- ELK1: ExTRI2; PMID 32296015
- ENG: ExTRI2; PMID 9845534
- EPS15: ExTRI2; PMID 31797596
- EREG: ExTRI2; PMID 18443366
- ETV6: ExTRI2; PMID 8743990
- FASTK: ExTRI2; PMID 17695722
- FBLN1 (fibulin 1): ExTRI2, TFactS; PMID 11829738
- FBN2: ExTRI2; PMID 19142862
- FCGR1CP: ExTRI2; PMID 12741683, 11310795
- FGF3: ExTRI2; PMID 12903198
- FHL2: ExTRI2; PMID 33073486
- FN1: TFactS
- FOXA1: ExTRI2, TRRUST, IntAct, NTNU Curated, DoRothEA_A; PMID 22577344, 24835590
- FOXC1: ExTRI2; PMID 10507730
- FOXC2: ExTRI2; PMID 16910099
- FOXE3: ExTRI2; PMID 18224708
- FOXP3: IntAct; PMID 19109157
- FREM2: IntAct; PMID 24835590
- G6PD: ExTRI2; PMID 11878820
- GABRG2: ExTRI2; PMID 18305175
- GALNT3: TRRUST, TFactS, DoRothEA_A; PMID 10626815
- GDF15: ExTRI2; PMID 33003626
- GDNF: TFactS
- GFAP: TFactS
- GGH: ExTRI2; PMID 14673137
- GGT1: NTNU Curated; PMID 9115259
- GH2: TFactS
- GIP: ExTRI2; PMID 2739653
- GLI1: TFactS
- GM2A: ExTRI2; PMID 9060405, 27518306
- GNE: ExTRI2; PMID 15469965
- GOLPH3: ExTRI2; PMID 32307911
- GPD2: ExTRI2; PMID 17084379
- GPRC5A: ExTRI2, NTNU Curated; PMID 14706456
- GPX4: TRRUST, TFactS, DoRothEA_A; PMID 10428483
- GRIN2B: ExTRI2; PMID 23811393, 14529712, 18184784
- GSTA5: ExTRI2; PMID 20459791
- GUSB: TRRUST, TFactS, DoRothEA_A; PMID 15526106
- H19: ExTRI2; PMID 9720909
- HBB: ExTRI2, GEREDB; PMID 2740349
- HDAC3: ExTRI2; PMID 12903198
- HDAC6: ExTRI2; PMID 22552774
- HFE: ExTRI2; PMID 9931446
- HIP1: ExTRI2, TRRUST, TFactS, DoRothEA_A; PMID 11517213, 11577110
- HLA-A: ExTRI2; PMID 8190633
- HOOK2: TFactS
- HSPA1A: TFactS
- HSPG2: ExTRI2; PMID 32415222
- HTT: ExTRI2, TRRUST, TFactS, DoRothEA_A; PMID 11483245, 7759106
- HYAL1: ExTRI2; PMID 18718911
- ID1: ExTRI2; PMID 21147226
- IFNLR1: ExTRI2; PMID 20372826
- IGF2R: ExTRI2; PMID 16190982
- IL10: ExTRI2; PMID 20728594
- IL12A: ExTRI2; PMID 8647196
- IL1B: ExTRI2; PMID 20728594
- IL6: ExTRI2, TFactS; PMID 20728594
- IMPDH2: TRRUST; PMID 7896827
- INKA1: ExTRI2; PMID 20175189
- IRAK2: ExTRI2; PMID 15670593
- IRF6: ExTRI2; PMID 24641171, 18836445, 21781438, 36847740
- IRF8: ExTRI2; PMID 37593742
- ITGA10: ExTRI2; PMID 17726260
- ITGA2: TFactS
- ITGAX: ExTRI2; PMID 7678251
- ITGB4 (integrin subunit beta 4): ExTRI2; PMID 33073486
- ITGB5: ExTRI2; PMID 33073486
- ITGB6: ExTRI2; PMID 33073486
- KCNT1 (potassium sodium-activated channel subfamily T member 1): ExTRI2; PMID 28982974
- KIF2A: TFactS
- KLF16: ExTRI2, NTNU Curated; PMID 18472212, 12568728
- KRT7: ExTRI2; PMID 32659254
- L1CAM: TRRUST, DoRothEA_A; PMID 12077189
- LAMA1: ExTRI2; PMID 17695722
- LAMA3: ExTRI2; PMID 9252362
- LBR: ExTRI2; PMID 8157663
- LCN1: ExTRI2; PMID 9427546
- LHCGR (luteinizing hormone/choriogonadotropin receptor): ExTRI2, TFactS; PMID 11174851
- LPL: ExTRI2; PMID 36836883
- LRP1: ExTRI2; PMID 16190982
- LRRK2: ExTRI2; PMID 32434048
- LTA4H: ExTRI2; PMID 7628486
- LTC4S: ExTRI2; PMID 10436863
- MAFB: ExTRI2; PMID 24641171
- MAPK1: ExTRI2; PMID 26780928
- MAPT: ExTRI2, TFactS, NTNU Curated; PMID 10987820
- MAZ: ExTRI2; PMID 10092852
- ME2: TFactS
- MFN2: ExTRI2; PMID 29880838
- MIPEP: TFactS
- MSX1: ExTRI2; PMID 24641171, 35110662
- MT1A: TFactS
- MT2A: ExTRI2; PMID 11522791
- MTDH: ExTRI2; PMID 24659263
- MUSTN1 (musculoskeletal, embryonic nuclear protein 1): ExTRI2; PMID 16731063
- MYB: TFactS
- MYO6: TFactS
- NANOS3: ExTRI2; PMID 29087313
- NDUFA1 (NADH:ubiquinone oxidoreductase subunit A1): ExTRI2; PMID 8938439
- NECTIN2: ExTRI2; PMID 16250013
- NEFL: TFactS
- NF1: ExTRI2; PMID 7959746
- NFASC: ExTRI2; PMID 1634118
- NHLH1: ExTRI2; PMID 1328219
- NOS3 (nitric oxide synthase 3): TFactS
- NRAS: TFactS
- NRG2: ExTRI2; PMID 10974560
- NRP1: ExTRI2; PMID 20459791
- NT5E: TFactS
- OAT: ExTRI2, TRRUST, DoRothEA_A; PMID 2373169
- OPRD1: GEREDB; PMID 10737590
- OPRM1: ExTRI2; PMID 12670713
- PAX6 (paired box 6): ExTRI2; PMID 18224708
- PCDHB11: TFactS
- PCNA: ExTRI2; PMID 1726365
- PCSK6 (proprotein convertase subtilisin/kexin type 6): ExTRI2; PMID 9378725
- PIM1: TFactS
- PKD1: ExTRI2; PMID 15770226
- PKD2: ExTRI2; PMID 10873385
- PLA2G4A: ExTRI2; PMID 16636684
- PLAU: ExTRI2; PMID 1762914
- PLTP: ExTRI2; PMID 9099868
- POLA1: TFactS
- POLB: ExTRI2; PMID 10898536
- POLD2: TRRUST, TFactS, DoRothEA_A; PMID 10978529
- POMC: ExTRI2, TFactS; PMID 2338136
- POU4F3: NTNU Curated; PMID 21858141
- PPARA: ExTRI2; PMID 36836883
- PRDM1: ExTRI2; PMID 31875561
- PRDX3: ExTRI2; PMID 2583515
- PRNP: ExTRI2; PMID 11368906
- PROCR: ExTRI2; PMID 10570964
- PTAFR: ExTRI2; PMID 21147226
- PTPA: NTNU Curated; PMID 22827437
- PTX3 (pentraxin 3): ExTRI2; PMID 7592730
- PVR: ExTRI2, HTRI, TRRUST, GEREDB, DoRothEA_A; PMID 9880562
- PWAR1: ExTRI2; PMID 20805990
- RAD51B: ExTRI2; PMID 9878257
- RB1: ExTRI2; PMID 11420667
- RBL2: ExTRI2; PMID 11420667
- RECQL4: ExTRI2, NTNU Curated; PMID 10552928
- REL: ExTRI2; PMID 8666258
- RET: ExTRI2; PMID 26304132
- REV3L: ExTRI2; PMID 14610737
- RGL3: TFactS
- RGN: TFactS
- RRM2: NTNU Curated; PMID 11978967
- S100A4: ExTRI2, NTNU Curated; PMID 24174222
- SLC17A7: ExTRI2; PMID 35936490, 19762466
- SLC1A2: ExTRI2; PMID 16520390
- SLC1A3: NTNU Curated; PMID 16520390
- SLC6A4: ExTRI2; PMID 9326263
- SMARCB1: ExTRI2; PMID 9468224
- SMO: ExTRI2; PMID 32784501
- SNAP91: ExTRI2, TRRUST, DoRothEA_A; PMID 14532018, 10428863
- SNX9: ExTRI2; PMID 11879186, 12952949
- SOX17: ExTRI2; PMID 31875561, 29087313
- SP1: HTRI, DoRothEA_A; PMID 1634545
- SPRY2: ExTRI2, TRRUST, TFactS, DoRothEA_A; PMID 14644509, 35110662
- SRR: ExTRI2; PMID 11223948
- ST8SIA2: ExTRI2; PMID 16036108
- STOM: ExTRI2; PMID 8825639
- STON2: ExTRI2; PMID 16459302, 14726597
- SYNJ1: ExTRI2; PMID 14565955
- SYT1: ExTRI2, TFactS; PMID 8087843
- TARBP2: ExTRI2; PMID 16343534
- TBX22: ExTRI2; PMID 24641171
- TCTN1: ExTRI2; PMID 34859261
- TERT (telomerase reverse transcriptase): GEREDB; PMID 19701232
- TFAP2B: ExTRI2; PMID 7534010
- TFAP2C: ExTRI2; PMID 15700319, 10727869
- TFAP2D: ExTRI2; PMID 36552887
- TFAP2E: ExTRI2; PMID 19476490, 15305293
- TFF2: ExTRI2; PMID 11050170
- TGFB2: ExTRI2; PMID 1906395
- TGFBR1: ExTRI2; PMID 15905358
- TGFBR2: ExTRI2; PMID 15905358
- TIMP1: TFactS
- TINCR (TINCR ubiquitin domain containing): ExTRI2; PMID 35489191
- TNFAIP3: ExTRI2; PMID 20459791
- TNPO1: TFactS
- TYR: ExTRI2; PMID 7620342
- UBC: ExTRI2; PMID 12903198
- UBE2L3: ExTRI2; PMID 10760570
- UBTF: ExTRI2; PMID 11916260
- UPK2: ExTRI2; PMID 12054551
- VDR (vitamin D receptor): ExTRI2; PMID 21840998
- VEGFB: ExTRI2; PMID 9016794
- VHL: TFactS
- WNT2: ExTRI2; PMID 14533014
- WNT4: ExTRI2; PMID 19732466
- WRN: ExTRI2; PMID 11896071, 9774636

Regulator: TFAP2A (transcription factor AP-2 alpha)
